Compound: Dolichyl palmitate
KEGG compound C02536

[Reactions]
  Palmitoyl-CoA + Dolichol <=> CoA + Dolichyl palmitate (R02138, EC 2.3.1.123)
